Pathway: L-histidine degradation into L-glutamate
Organism: Pseudomonas fluorescens (strain Pf0-1)

Class: Amino-acid degradation

Sub-pathway: N-formimidoyl-L-glutamate from L-histidine
Step 1 of 3: Histidine ammonia-lyase, gene hutH (Pfl01_0366), UniProt Q3KJE6, EC 4.3.1.3
  L-histidine = trans-urocanate + NH4(+) [RHEA:21232]
  Location: Cytoplasm
  Evidence for the pathway: by sequence model
Step 3 of 3: Imidazolonepropionase, gene hutI (Pfl01_0367), UniProt Q3KJE5, EC 3.5.2.7
  4-imidazolone-5-propanoate + H2O = N-formimidoyl-L-glutamate [RHEA:23660]
  Cofactors: Zn(2+), Fe(3+)
  Location: Cytoplasm
  Function: Catalyzes the hydrolytic cleavage of the carbon-nitrogen bond in imidazolone-5-propanoate to yield N-formimidoyl-L-glutamate. It is the third step in the universal histidine degradation pathway.
  Evidence for the pathway: by sequence model
